bisphenol E
Drosophila melanogaster, Comparative Toxicogenomics Database, MeSH C000705701

Effects on cell and tissue processes:
- bisphenol E results in decreased larval development (PMID 37269611)
- bisphenol E affects mushroom body development (PMID 37269611)
